1-stearoyl-2-oleoyl-sn-glycerol
Mus musculus, Comparative Toxicogenomics Database, MeSH C084199

Interactions in context:
- [LIPC gene mutant form co-treated with LIPG gene mutant form] results in decreased abundance of 1-stearoyl-2-oleoyl-sn-glycerol (PMID 24777581)
- LIPC gene mutant form results in decreased abundance of 1-stearoyl-2-oleoyl-sn-glycerol (PMID 24777581)
- LIPG gene mutant form results in decreased abundance of 1-stearoyl-2-oleoyl-sn-glycerol (PMID 24777581)
